Protein O-mannosyl-transferase 1 (gene POMT1, UniProt Q9Y6A1, HMDBP00946, locus 9q34.1); also called Dolichyl-phosphate-mannose--protein mannosyltransferase 1

Organism: Homo sapiens
EC: 2.4.1.109
Location: Endoplasmic reticulum membrane; Multi-pass membrane protein
General function: Involved in mannosyltransferase activity
Specific function: Transfers mannosyl residues to the hydroxyl group of serine or threonine residues. Coexpression of both POMT1 and POMT2 is necessary for enzyme activity, expression of either POMT1 or POMT2 alone is insufficient.
Domains: MIR (PF02815), PMT (PF02366)

Reactions
Dolichyl phosphate D-mannose + protein = Dolichol-20 + O-D-mannosylprotein (experimental data)
Dolichyl phosphate D-mannose + Protein serine = Dolichyl phosphate+ (experimental data; R07620)

Pathways
Other types of O-glycan biosynthesis (map00514); protein glycosylation

Associated metabolites
Calcium; Magnesium; Manganese; Dolichyl phosphate D-mannose; Dolichol phosphate; Dolichol-20

Gene Ontology
Biological process: protein O-linked glycosylation; extracellular matrix organization; multicellular organismal development
Cellular component: sarcoplasmic reticulum; integral to membrane; endoplasmic reticulum membrane; acrosomal vesicle
Component: cell part; membrane
Function: catalytic activity; transferase activity; mannosyltransferase activity; transferase activity, transferring hexosyl groups; transferase activity, transferring glycosyl groups
Molecular function: mannosyltransferase activity; dolichyl-phosphate-mannose-protein mannosyltransferase activity; metal ion binding
Process: macromolecule metabolic process; metabolic process; macromolecule modification; protein modification process; protein amino acid glycosylation; protein amino acid o-linked glycosylation

References
PMID 19159218, PMID 14702039, PMID 15489334, PMID 15164053, PMID 16303743, PMID 10366449, PMID 14699049, PMID 12369018, PMID 15037715, PMID 15637732, PMID 15792865